Polypeptide chain elongation in Psychrobacter sp. (strain PRwf-1)

Class: Protein biosynthesis

Member: Elongation factor P, gene efp (PsycPRwf_0486), UniProt A5WCQ0
  Location: Cytoplasm
  Function: Involved in peptide bond synthesis. Alleviates ribosome stalling that occurs when 3 or more consecutive Pro residues or the sequence PPG is present in a protein, possibly by augmenting the peptidyl transferase activity of the ribosome. Modification of Lys-34 is required for alleviation.
  Evidence for the pathway: by sequence model
